Pathway figure: Schematic representation of adrenal steroidogenesis
Paper: Why is management of patients with classical congenital adrenal hyperplasia more difficult at puberty?. E Charmandari, et al. Arch Dis Child. 2002 Apr;86(4):266-269. PMC1719167, F1

Caption: Schematic representation of adrenal steroidogenesis. Solid line: major pathway. Dotted line: major pathway in ovaries and minor in adrenals. *Deficient enzymatic activity results in CAH. StAR, steroidogenic regulatory protein; scc, cholesterol side chain cleavage enzyme; 3ß-HSD, 3ß-hydroxysteroid dehydrogenase; 17ß-HSD, 17ß-hydroxysteroid dehydrogenase; DHEA, dehydroepiandrosterone; A, androstenedione.
